Organism: Escherichia coli K-12 MG1655

## Pathways
phospholipid biosynthesis CL(15:0cyclo/19:0cycv8c/19:0cycv8c/14:0) (PW001198); phospholipid biosynthesis CL(15:0cyclo/19:0cycv8c/19:0cycv8c/15:0cyclo) (PW001199); phospholipid biosynthesis CL(15:0cyclo/19:0cycv8c/19:0cycv8c/16:0) (PW001200); phospholipid biosynthesis CL(15:0cyclo/19:0cycv8c/19:0cycv8c/16:1(9Z)) (PW001201); phospholipid biosynthesis CL(15:0cyclo/19:0cycv8c/19:0cycv8c/18:1(9Z)) (PW001202); phospholipid biosynthesis CL(15:0cyclo/19:0cycv8c/19:0cycv8c/19:0cycv8c) (PW001203); phospholipid biosynthesis CL(16:0/14:0/14:0/14:0) (PW001204); phospholipid biosynthesis CL(16:0/14:0/14:0/16:0) (PW001205); phospholipid biosynthesis CL(16:0/14:0/14:0/16:1(9Z)) (PW001206); phospholipid biosynthesis CL(16:0/14:0/14:0/18:1(9Z)) (PW001207); phospholipid biosynthesis CL(16:0/14:0/14:0/19:0cycv8c) (PW001208); phospholipid biosynthesis CL(16:0/14:0/16:0/14:0) (PW001209); phospholipid biosynthesis CL(16:0/14:0/16:1(9Z)/14:0) (PW001213); phospholipid biosynthesis CL(16:0/14:0/16:1(9Z)/16:1(9Z)) (PW001214); phospholipid biosynthesis CL(16:0/14:0/17:0cycw7c/17:0cycw7c) (PW001215); phospholipid biosynthesis CL(16:0/14:0/18:1(9Z)/14:0) (PW001216); phospholipid biosynthesis CL(16:0/14:0/18:1(9Z)/18:1(9Z)) (PW001217); phospholipid biosynthesis CL(16:0/14:0/19:0cycv8c/14:0) (PW001218); phospholipid biosynthesis CL(16:0/14:0/19:0cycv8c/19:0cycv8c) (PW001219); phospholipid biosynthesis CL(16:0/15:0cyclo/14:0/15:0cyclo) (PW001220); phospholipid biosynthesis CL(16:0/15:0cyclo/15:0cyclo/14:0) (PW001221); phospholipid biosynthesis CL(16:0/15:0cyclo/15:0cyclo/16:1(9Z)) (PW001222); phospholipid biosynthesis CL(16:0/15:0cyclo/15:0cyclo/17:0cycw7c) (PW001223); phospholipid biosynthesis CL(16:0/15:0cyclo/15:0cyclo/18:1(9Z)) (PW001224); phospholipid biosynthesis CL(16:0/15:0cyclo/15:0cyclo/19:0cycv8c) (PW001225); phospholipid biosynthesis CL(16:0/15:0cyclo/16:0/16:0) (PW001226); phospholipid biosynthesis CL(16:0/15:0cyclo/16:0/16:1(9Z)) (PW001227); phospholipid biosynthesis CL(16:0/15:0cyclo/16:0/17:0cycw7c) (PW001228); phospholipid biosynthesis CL(16:0/15:0cyclo/16:0/18:1(9Z)) (PW001229); phospholipid biosynthesis CL(16:0/15:0cyclo/16:0/19:0cycv8c) (PW001230); phospholipid biosynthesis CL(16:0/15:0cyclo/16:1(9Z)/15:0cyclo) (PW001231); phospholipid biosynthesis CL(16:0/15:0cyclo/16:1(9Z)/16:0) (PW001232); phospholipid biosynthesis CL(16:0/15:0cyclo/16:1(9Z)/16:1(9Z)) (PW001235); phospholipid biosynthesis CL(16:0/15:0cyclo/17:0cycw7c/15:0cyclo) (PW001236); phospholipid biosynthesis CL(16:0/15:0cyclo/17:0cycw7c/16:0) (PW001237); phospholipid biosynthesis CL(16:0/15:0cyclo/17:0cycw7c/17:0cycw7c) (PW001238); phospholipid biosynthesis CL(16:0/15:0cyclo/18:1(9Z)/15:0cyclo) (PW001239); phospholipid biosynthesis CL(16:0/15:0cyclo/18:1(9Z)/16:0) (PW001242); phospholipid biosynthesis CL(16:0/15:0cyclo/18:1(9Z)/18:1(9Z)) (PW001243); phospholipid biosynthesis CL(16:0/15:0cyclo/19:0cycv8c/15:0cyclo) (PW001245); phospholipid biosynthesis CL(16:0/15:0cyclo/19:0cycv8c/16:0) (PW001246); phospholipid biosynthesis CL(16:0/15:0cyclo/19:0cycv8c/19:0cycv8c) (PW001247); phospholipid biosynthesis CL(16:0/16:0/14:0/14:0) (PW001250); phospholipid biosynthesis CL(16:0/16:0/14:0/16:1(9Z)) (PW001252); phospholipid biosynthesis CL(16:0/16:0/14:0/17:0cycw7c) (PW001254); phospholipid biosynthesis CL(16:0/16:0/14:0/18:1(9Z)) (PW001255); phospholipid biosynthesis CL(16:0/16:0/14:0/19:0cycv8c) (PW001256); phospholipid biosynthesis CL(16:0/16:0/16:0/17:0cycw7c) (PW001257); phospholipid biosynthesis CL(16:0/16:0/16:0/18:1(9Z)) (PW001258); phospholipid biosynthesis CL(16:0/16:0/16:0/19:0cycv8c) (PW001259); phospholipid biosynthesis CL(16:0/16:0/16:1(9Z)/14:0) (PW001260); phospholipid biosynthesis CL(16:0/16:0/16:1(9Z)/15:0cyclo) (PW001261); phospholipid biosynthesis CL(16:0/16:0/16:1(9Z)/16:0) (PW001264); phospholipid biosynthesis CL(16:0/16:0/16:1(9Z)/16:1(9Z)) (PW001265); phospholipid biosynthesis CL(16:0/16:0/16:1(9Z)/17:0cycw7c) (PW001267); phospholipid biosynthesis CL(16:0/16:0/16:1(9Z)/18:1(9Z)) (PW001268); phospholipid biosynthesis CL(16:0/16:0/16:1(9Z)/19:0cycv8c) (PW001269); phospholipid biosynthesis CL(16:0/16:0/17:0cycw7c/14:0) (PW001270); phospholipid biosynthesis CL(16:0/16:0/17:0cycw7c/15:0cyclo) (PW001271); phospholipid biosynthesis CL(16:0/16:0/17:0cycw7c/16:0) (PW001272); phospholipid biosynthesis CL(16:0/16:0/17:0cycw7c/16:1(9Z)) (PW001273); phospholipid biosynthesis CL(16:0/16:0/17:0cycw7c/17:0cycw7c) (PW001274); phospholipid biosynthesis CL(16:0/16:0/17:0cycw7c/18:1(9Z)) (PW001277); phospholipid biosynthesis CL(16:0/16:0/17:0cycw7c/19:0cycv8c) (PW001278); phospholipid biosynthesis CL(16:0/16:0/18:1(9Z)/14:0) (PW001266); phospholipid biosynthesis CL(16:0/16:0/18:1(9Z)/15:0cyclo) (PW001279); phospholipid biosynthesis CL(16:0/16:0/18:1(9Z)/16:0) (PW001280); phospholipid biosynthesis CL(16:0/16:0/18:1(9Z)/16:1(9Z)) (PW001281); phospholipid biosynthesis CL(16:0/16:0/18:1(9Z)/17:0cycw7c) (PW001282); phospholipid biosynthesis CL(16:0/16:0/18:1(9Z)/18:1(9Z)) (PW001283); phospholipid biosynthesis CL(16:0/16:0/18:1(9Z)/19:0cycv8c) (PW001284); phospholipid biosynthesis CL(16:0/16:0/19:0cycv8c/14:0) (PW001285); phospholipid biosynthesis CL(16:0/16:0/19:0cycv8c/15:0cyclo) (PW001286); phospholipid biosynthesis CL(16:0/16:0/19:0cycv8c/16:0) (PW001287); phospholipid biosynthesis CL(16:0/16:0/19:0cycv8c/16:1(9Z)) (PW001288); phospholipid biosynthesis CL(16:0/16:0/19:0cycv8c/17:0cycw7c) (PW001289); phospholipid biosynthesis CL(16:0/16:0/19:0cycv8c/18:1(9Z)) (PW001290); phospholipid biosynthesis CL(16:0/16:1(9Z)/14:0/14:0) (PW001293); phospholipid biosynthesis CL(16:0/16:1(9Z)/14:0/16:0) (PW001294); phospholipid biosynthesis CL(16:0/16:1(9Z)/14:0/16:1(9Z)) (PW001295); phospholipid biosynthesis CL(16:0/16:1(9Z)/16:0/14:0) (PW001296); phospholipid biosynthesis CL(16:0/16:1(9Z)/16:0/16:1(9Z)) (PW001297); phospholipid biosynthesis CL(16:0/16:1(9Z)/16:0/17:0cycw7c) (PW001303); phospholipid biosynthesis CL(16:0/16:1(9Z)/16:0/18:1(9Z)) (PW001305); phospholipid biosynthesis CL(16:0/16:1(9Z)/16:0/19:0cycv8c) (PW001306); phospholipid biosynthesis CL(16:0/16:1(9Z)/16:1(9Z)/14:0) (PW001307); phospholipid biosynthesis CL(16:0/16:1(9Z)/16:1(9Z)/16:0) (PW001308); phospholipid biosynthesis CL(16:0/16:1(9Z)/16:1(9Z)/16:1(9Z)) (PW001311); phospholipid biosynthesis CL(16:0/16:1(9Z)/16:1(9Z)/17:0cycw7c) (PW001312); phospholipid biosynthesis CL(16:0/16:1(9Z)/16:1(9Z)/18:1(9Z)) (PW001313); phospholipid biosynthesis CL(16:0/16:1(9Z)/17:0cycw7c/16:0) (PW001315); phospholipid biosynthesis CL(16:0/16:1(9Z)/17:0cycw7c/16:1(9Z)) (PW001325); phospholipid biosynthesis CL(16:0/16:1(9Z)/17:0cycw7c/17:0cycw7c) (PW001327); phospholipid biosynthesis CL(16:0/16:1(9Z)/18:1(9Z)/16:0) (PW001328); phospholipid biosynthesis CL(16:0/16:1(9Z)/18:1(9Z)/16:1(9Z)) (PW001329); phospholipid biosynthesis CL(16:0/16:1(9Z)/18:1(9Z)/18:1(9Z)) (PW001330); phospholipid biosynthesis CL(16:0/16:1(9Z)/19:0cycv8c/16:0) (PW001335); phospholipid biosynthesis CL(16:0/16:1(9Z)/19:0cycv8c/16:1(9Z)) (PW001336); phospholipid biosynthesis CL(16:0/16:1(9Z)/19:0cycv8c/19:0cycv8c) (PW001337); phospholipid biosynthesis CL(16:0/17:0cycw7c/14:0/16:0) (PW001338); phospholipid biosynthesis CL(16:0/17:0cycw7c/14:0/17:0cycw7c) (PW001339); phospholipid biosynthesis CL(16:0/17:0cycw7c/16:0/14:0) (PW001342); phospholipid biosynthesis CL(16:0/17:0cycw7c/16:0/17:0cycw7c) (PW001343); phospholipid biosynthesis CL(16:0/17:0cycw7c/16:1(9Z)/16:1(9Z)) (PW001344); phospholipid biosynthesis CL(16:0/17:0cycw7c/16:1(9Z)/17:0cycw7c) (PW001345); phospholipid biosynthesis CL(16:0/17:0cycw7c/17:0cycw7c/14:0) (PW001346); phospholipid biosynthesis CL(16:0/17:0cycw7c/17:0cycw7c/16:1(9Z)) (PW001347); phospholipid biosynthesis CL(16:0/17:0cycw7c/17:0cycw7c/17:0cycw7c) (PW001351); phospholipid biosynthesis CL(16:0/17:0cycw7c/17:0cycw7c/18:1(9Z)) (PW001348); phospholipid biosynthesis CL(16:0/17:0cycw7c/17:0cycw7c/19:0cycv8c) (PW001349); phospholipid biosynthesis CL(16:0/17:0cycw7c/18:1(9Z)/17:0cycw7c) (PW001350); phospholipid biosynthesis CL(16:0/17:0cycw7c/18:1(9Z)/18:1(9Z)) (PW001352); phospholipid biosynthesis CL(16:0/17:0cycw7c/19:0cycv8c/17:0cycw7c) (PW001353); phospholipid biosynthesis CL(16:0/17:0cycw7c/19:0cycv8c/19:0cycv8c) (PW001354); phospholipid biosynthesis CL(16:0/18:1(9Z)/14:0/14:0) (PW001355); phospholipid biosynthesis CL(16:0/18:1(9Z)/14:0/16:0) (PW001356); phospholipid biosynthesis CL(16:0/18:1(9Z)/14:0/18:1(9Z)) (PW001357); phospholipid biosynthesis CL(16:0/18:1(9Z)/16:0/14:0) (PW001358); phospholipid biosynthesis CL(16:0/18:1(9Z)/16:0/17:0cycw7c) (PW001359); phospholipid biosynthesis CL(16:0/18:1(9Z)/16:0/18:1(9Z)) (PW001360); phospholipid biosynthesis CL(16:0/18:1(9Z)/16:0/19:0cycv8c) (PW001361); phospholipid biosynthesis CL(16:0/18:1(9Z)/16:1(9Z)/16:1(9Z)) (PW001362); phospholipid biosynthesis CL(16:0/18:1(9Z)/16:1(9Z)/18:1(9Z)) (PW001363); phospholipid biosynthesis CL(16:0/18:1(9Z)/17:0cycw7c/16:0) (PW001364); phospholipid biosynthesis CL(16:0/18:1(9Z)/17:0cycw7c/17:0cycw7c) (PW001365); phospholipid biosynthesis CL(16:0/18:1(9Z)/17:0cycw7c/18:1(9Z)) (PW001366); phospholipid biosynthesis CL(16:0/18:1(9Z)/18:1(9Z)/14:0) (PW001367); phospholipid biosynthesis CL(16:0/18:1(9Z)/18:1(9Z)/16:0) (PW001368); phospholipid biosynthesis CL(16:0/18:1(9Z)/18:1(9Z)/16:1(9Z)) (PW001369); phospholipid biosynthesis CL(16:0/18:1(9Z)/18:1(9Z)/17:0cycw7c) (PW001370); phospholipid biosynthesis CL(16:0/18:1(9Z)/18:1(9Z)/18:1(9Z)) (PW001371); phospholipid biosynthesis CL(16:0/18:1(9Z)/18:1(9Z)/19:0cycv8c) (PW001378); phospholipid biosynthesis CL(16:0/18:1(9Z)/19:0cycv8c/16:0) (PW001379); phospholipid biosynthesis CL(16:0/18:1(9Z)/19:0cycv8c/18:1(9Z)) (PW001380); phospholipid biosynthesis CL(16:0/18:1(9Z)/19:0cycv8c/19:0cycv8c) (PW001381); phospholipid biosynthesis CL(16:0/19:0cycv8c/14:0/14:0) (PW001382); phospholipid biosynthesis CL(16:0/19:0cycv8c/14:0/16:0) (PW001389); phospholipid biosynthesis CL(16:0/19:0cycv8c/14:0/19:0cycv8c) (PW001390); phospholipid biosynthesis CL(16:0/19:0cycv8c/16:0/14:0) (PW001391); phospholipid biosynthesis CL(16:0/19:0cycv8c/16:0/17:0cycw7c) (PW001392); phospholipid biosynthesis CL(16:0/19:0cycv8c/16:1(9Z)/16:1(9Z)) (PW001393); phospholipid biosynthesis CL(16:0/19:0cycv8c/16:1(9Z)/19:0cycv8c) (PW001398); phospholipid biosynthesis CL(16:0/19:0cycv8c/17:0cycw7c/16:0) (PW001399); phospholipid biosynthesis CL(16:0/19:0cycv8c/17:0cycw7c/17:0cycw7c) (PW001400); phospholipid biosynthesis CL(16:0/19:0cycv8c/17:0cycw7c/19:0cycv8c) (PW001401); phospholipid biosynthesis CL(16:0/19:0cycv8c/18:1(9Z)/18:1(9Z)) (PW001402); phospholipid biosynthesis CL(16:0/19:0cycv8c/18:1(9Z)/19:0cycv8c) (PW001409); phospholipid biosynthesis CL(16:0/19:0cycv8c/19:0cycv8c/14:0) (PW001410); phospholipid biosynthesis CL(16:0/19:0cycv8c/19:0cycv8c/16:1(9Z)) (PW001411); phospholipid biosynthesis CL(16:0/19:0cycv8c/19:0cycv8c/17:0cycw7c) (PW001412); phospholipid biosynthesis CL(16:0/19:0cycv8c/19:0cycv8c/18:1(9Z)) (PW001413); phospholipid biosynthesis CL(16:1(9Z)/14:0/14:0/16:1(9Z)) (PW001416); phospholipid biosynthesis CL(16:1(9Z)/14:0/14:0/18:1(9Z)) (PW001417); phospholipid biosynthesis CL(16:1(9Z)/14:0/14:0/19:0cycv8c) (PW001418); phospholipid biosynthesis CL(16:1(9Z)/14:0/16:1(9Z)/14:0) (PW001419); phospholipid biosynthesis CL(16:1(9Z)/14:0/17:0cycw7c/17:0cycw7c) (PW001421); phospholipid biosynthesis CL(16:1(9Z)/14:0/18:1(9Z)/14:0) (PW001425); phospholipid biosynthesis CL(16:1(9Z)/14:0/18:1(9Z)/18:1(9Z)) (PW001427); phospholipid biosynthesis CL(16:1(9Z)/14:0/19:0cycv8c/14:0) (PW001429); phospholipid biosynthesis CL(16:1(9Z)/14:0/19:0cycv8c/19:0cycv8c) (PW001430); phospholipid biosynthesis CL(16:1(9Z)/15:0cyclo/14:0/15:0cyclo) (PW001431); phospholipid biosynthesis CL(16:1(9Z)/15:0cyclo/14:0/16:1(9Z)) (PW001437); phospholipid biosynthesis CL(16:1(9Z)/15:0cyclo/15:0cyclo/14:0) ) (PW001724); phospholipid biosynthesis CL(16:1(9Z)/15:0cyclo/15:0cyclo/17:0cycw7c) (PW001440); phospholipid biosynthesis CL(16:1(9Z)/15:0cyclo/15:0cyclo/18:1(9Z)) (PW001441); phospholipid biosynthesis CL(16:1(9Z)/15:0cyclo/15:0cyclo/19:0cycv8c) (PW001442); phospholipid biosynthesis CL(16:1(9Z)/15:0cyclo/16:0/16:1(9Z)) (PW001449); phospholipid biosynthesis CL(16:1(9Z)/15:0cyclo/16:1(9Z)/14:0) (PW001450); phospholipid biosynthesis CL(16:1(9Z)/15:0cyclo/16:1(9Z)/15:0cyclo) (PW001451); phospholipid biosynthesis CL(16:1(9Z)/15:0cyclo/16:1(9Z)/16:0) (PW001452); phospholipid biosynthesis CL(16:1(9Z)/15:0cyclo/16:1(9Z)/16:1(9Z)) (PW001453); phospholipid biosynthesis CL(16:1(9Z)/15:0cyclo/16:1(9Z)/18:1(9Z)) (PW001455); phospholipid biosynthesis CL(16:1(9Z)/15:0cyclo/16:1(9Z)/19:0cycv8c) (PW001456); phospholipid biosynthesis CL(16:1(9Z)/15:0cyclo/17:0cycw7c/15:0cyclo) (PW001457); phospholipid biosynthesis CL(16:1(9Z)/15:0cyclo/17:0cycw7c/16:1(9Z)) (PW001458); phospholipid biosynthesis CL(16:1(9Z)/15:0cyclo/17:0cycw7c/17:0cycw7c) (PW001459); phospholipid biosynthesis CL(16:1(9Z)/15:0cyclo/18:1(9Z)/15:0cyclo) (PW001460); phospholipid biosynthesis CL(16:1(9Z)/15:0cyclo/18:1(9Z)/16:1(9Z)) (PW001461); phospholipid biosynthesis CL(16:1(9Z)/15:0cyclo/18:1(9Z)/18:1(9Z)) (PW001462); phospholipid biosynthesis CL(16:1(9Z)/15:0cyclo/19:0cycv8c/15:0cyclo) (PW001463); phospholipid biosynthesis CL(16:1(9Z)/15:0cyclo/19:0cycv8c/16:1(9Z)) (PW001468); phospholipid biosynthesis CL(16:1(9Z)/15:0cyclo/19:0cycv8c/19:0cycv8c) (PW001469); phospholipid biosynthesis CL(16:1(9Z)/16:0/14:0/14:0) (PW001470); phospholipid biosynthesis CL(16:1(9Z)/16:0/14:0/16:0) (PW001471); phospholipid biosynthesis CL(16:1(9Z)/16:0/14:0/16:1(9Z)) (PW001472); phospholipid biosynthesis CL(16:1(9Z)/16:0/16:0/14:0) (PW001477); phospholipid biosynthesis CL(16:1(9Z)/16:0/16:0/17:0cycw7c) (PW001478); phospholipid biosynthesis CL(16:1(9Z)/16:0/16:0/18:1(9Z)) (PW001479); phospholipid biosynthesis CL(16:1(9Z)/16:0/16:0/19:0cycv8c) (PW001480); phospholipid biosynthesis CL(16:1(9Z)/16:0/16:1(9Z)/14:0) (PW001481); phospholipid biosynthesis CL(16:1(9Z)/16:0/16:1(9Z)/16:0) (PW001486); phospholipid biosynthesis CL(16:1(9Z)/16:0/16:1(9Z)/16:1(9Z)) (PW001487); phospholipid biosynthesis CL(16:1(9Z)/16:0/16:1(9Z)/17:0cycw7c) (PW001488); phospholipid biosynthesis CL(16:1(9Z)/16:0/16:1(9Z)/18:1(9Z)) (PW001489); phospholipid biosynthesis CL(16:1(9Z)/16:0/16:1(9Z)/19:0cycv8c) (PW001490); phospholipid biosynthesis CL(16:1(9Z)/16:0/17:0cycw7c/16:0) (PW001491); phospholipid biosynthesis CL(16:1(9Z)/16:0/17:0cycw7c/16:1(9Z)) (PW001496); phospholipid biosynthesis CL(16:1(9Z)/16:0/17:0cycw7c/17:0cycw7c) (PW001497); phospholipid biosynthesis CL(16:1(9Z)/16:0/18:1(9Z)/16:0) (PW001501); phospholipid biosynthesis CL(16:1(9Z)/16:0/18:1(9Z)/16:1(9Z)) (PW001503); phospholipid biosynthesis CL(16:1(9Z)/16:0/18:1(9Z)/18:1(9Z)) (PW001504); phospholipid biosynthesis CL(16:1(9Z)/16:0/19:0cycv8c/16:0) (PW001505); phospholipid biosynthesis CL(16:1(9Z)/16:0/19:0cycv8c/16:1(9Z)) (PW001508); phospholipid biosynthesis CL(16:1(9Z)/16:0/19:0cycv8c/19:0cycv8c) (PW001509); phospholipid biosynthesis CL(16:1(9Z)/16:1(9Z)/14:0/14:0) (PW001510); phospholipid biosynthesis CL(16:1(9Z)/16:1(9Z)/14:0/15:0cyclo) (PW001511); phospholipid biosynthesis CL(16:1(9Z)/16:1(9Z)/14:0/16:0) (PW001512)

Protein: 1-acyl-sn-glycerol-3-phosphate acyltransferase (plsC, b3018, UniProt P26647); also called 1-AGP acyltransferase, 1-AGPAT, Lysophosphatidic acid acyltransferase, LPAAT, Phosphatidic acid synthase, PA synthase (part 3 of 3)